2,3-dihydroxybenzoate biosynthesis (MetaCyc pathway; reactions matched in BKMS-react)

1. (2S,3S)-2,3-dihydro-2,3-dihydroxybenzoate + NAD+ = 2,3-dihydroxybenzoate + NADH + H+
   enzyme: 2,3-dihydro-2,3-dihydroxybenzoate dehydrogenase (EC 1.3.1.28) [Escherichia coli K-12 entA; Bacillus subtilis subsp. subtilis str. 168 dhbA]
   note: natural substrates
   ids: KEGG R01505; MetaCyc DHBDEHYD-RXN; BRENDA BR36809
2. chorismate = isochorismate
   enzyme: isochorismate synthase (EC 5.4.4.2) [Escherichia coli K-12 entC, menF; Arabidopsis thaliana ICS1, ICS2; Bacillus subtilis subsp. subtilis str. 168 dhbC, menF]
   note: natural substrates
   ids: KEGG R01717; MetaCyc ISOCHORSYN-RXN; SABIO-RK 1829; BRENDA BR44348
3. isochorismate + H2O = (2S,3S)-2,3-dihydroxy-2,3-dihydrobenzoate + pyruvate
   enzyme: isochorismatase (EC 3.3.2.1) [Escherichia coli K-12 entB; Bacillus subtilis subsp. subtilis str. 168 dhbB]
   note: natural substrates
   ids: KEGG R03037; MetaCyc ISOCHORMAT-RXN; BRENDA BR32614
Gene names in square brackets are Swiss-Prot proteins with that EC number.